Phosphatidylethanolamine biosynthesis in Vibrio cholerae serotype O1 (strain ATCC 39541 / Classical Ogawa 395 / O395)

Class: Phospholipid metabolism

Sub-pathway: phosphatidylethanolamine from CDP-diacylglycerol
Step 2 of 2: Phosphatidylserine decarboxylase proenzyme, gene psd (VC0395_A2741), UniProt A5F3N7, EC 4.1.1.65
  a 1,2-diacyl-sn-glycero-3-phospho-L-serine + H(+) = a 1,2-diacyl-sn-glycero-3-phosphoethanolamine + CO2 [RHEA:20828]
  Cofactors: pyruvate
  Location: Cell membrane; Peripheral membrane protein
  Function: Catalyzes the formation of phosphatidylethanolamine (PtdEtn) from phosphatidylserine (PtdSer).
  Evidence for the pathway: by sequence model
